Clarithromycin
organism not stated, Comparative Toxicogenomics Database, MeSH D017291

Clarithromycin results in decreased activity of protein:
- CYP3A4 (PMID 10234723)
- SLCO1B1 (PMID 23748747)

Clarithromycin results in decreased expression of:
- BCL2L1 (PMID 15251115)

Interactions in context:
- Clarithromycin binds to and results in decreased activity of CYP3A4 protein (PMID 19207666)
- Clarithromycin inhibits the reaction [CYP3A4 protein results in increased degradation of Cisapride] (PMID 9292575)

Effects on cell and tissue processes:
- Clarithromycin results in increased apoptotic process, in Lymphocytes (PMID 15251115)
- Clarithromycin results in decreased leukocyte chemotaxis, in Neutrophils (PMID 15586558)
- Clarithromycin results in decreased neutrophil extravasation, in Neutrophils (PMID 15586558)
